Regulon: NarP regulon
Organism: Shewanella halifaxensis HAW-EB4
Source: RegPrecise 3
Regulator type: Transcription factor
Regulation mode: activator (repressor)
Size: 33 genes in 14 operons
Method: comparative genomics reconstruction; positions are relative to the first gene's start codon
Biological process: Nitrate and nitrite respiration
Effector: Nitrite; Nitrate
Regulator family: LuxR
Regulator locus tag: Shal_0884
Regulog: NarP - Shewanellaceae

Regulated operons:
- Spea_3600. Site: TATCTCTTTAGTGGTA at -109 (score 4.7). Genes: Spea_3600 (Shal_3689): Predicted deca-heme c-type cytochrome.
- nnrS2-nrfA2. Site: TACCTATAAAGATATA at -153 (score 4.6). Genes: nnrS2 (Shal_1261): NnrS protein involved in response to NO; nrfA2 (Shal_1262): Nitrite reductase, cytochrome c(552).
- Sfri_3897-Sfri_3896. Site: CACTTCTAAAGTAGTA at -157 (score 4.1). Genes: Sfri_3897 (Shal_0331): Flavocytochrome c, flavin subunit; Sfri_3896 (Shal_0332): Flavocytochrome c, heme submit.
- fccA. Site: TACCTCGAATTGAGTA at -101 (score 4.3). Genes: fccA (Shal_0776): Fumarate reductase flavoprotein subunit (EC 1.3.99.1).
- narK-narG-narH-narJ-narI. Site: TAATACCTAGGTGGTA at -237 (score 3.9). Genes: narK (Shal_0176): Nitrate/nitrite antiporter; narG (Shal_0177): Respiratory nitrate reductase, alpha chain (EC 1.7.99.4); narH (Shal_0178): Respiratory nitrate reductase, beta chain (EC 1.7.99.4); narJ (Shal_0179): Respiratory nitrate reductase, delta chain (EC 1.7.99.4); narI (Shal_0180): Respiratory nitrate reductase, gamma chain (EC 1.7.99.4).
- napD-napA-napG-napH-napB. Site: TACCCCTTGCGAGGTA at -119 (score 4.7). Genes: napD (Shal_0716): Periplasmic nitrate reductase component NapD; napA (Shal_0715): Periplasmic nitrate reductase precursor (EC 1.7.99.4); napG (Shal_0714): Periplasmic nitrate reductase, ferredoxin-type protein NapG; napH (Shal_0713): Periplasmic nitrate reductase, polyferredoxin NapH; napB (Shal_0712): Nitrate reductase cytochrome c550-type subunit.
- Shew_2655. Sites: TACCTATTTGTGTGTA at -165 (score 4.3); TACCTCTAAATCGGTA at -151 (score 4.6). Genes: Shew_2655 (Shal_3305): Conserved hypothetical protein.
- nrfA. Site: TACCTCGTTGGAGGTA at -98 (score 4.7). Genes: nrfA (Shal_0886): Nitrite reductase, cytochrome c(552) (EC 1.7.2.2).
- mtrC-mtrA-mtrB. Site: TACCTCTTTAGAAATA at -194 (score 5.2). Genes: mtrC (Shal_2784): Surface localized decaheme cytochrome c lipoprotein, MtrC; mtrA (Shal_2785): Periplasmic decaheme cytochrome c, MtrA; mtrB (Shal_2786): Outer membrane protein, MtrB.
- SO3058-SO3057-SO3056. Site: TATCGCTAATTAGGTA at -105 (score 4). Genes: SO3058 (Shal_3447): Flavocytochrome c, flavin subunit; SO3057 (Shal_3448): Phenylalanine/histidine ammonia-lyase family protein; SO3056 (Shal_3449): Flavocytochrome c, heme submit.
- dmsE-dmsF-dmsA-dmsB-dmsG. Site: TACCCCCTTCGATATA at -69 (score 4.3). Genes: dmsE (Shal_2928): Periplasmic decaheme cytochrome c, DsmE; dmsF (Shal_2927): Outer membrane protein, DmsF; dmsA (Shal_2926): Dimethyl sulfoxide reductase, chain A (EC 1.8.99.-); dmsB (Shal_2925): Dimethyl sulfoxide reductase, chain B (EC 1.8.99.-); dmsG (Shal_2924): Dimethyl sulfoxide reductase chaperone/maturation protein, DmsG.
- omcA. Site: TACCCCTAAAGAAATA at -182 (score 5.1). Genes: omcA (Shal_2783): Surface localized decaheme cytochrome c lipoprotein, OmcA.
- narQ-narP. Site: TACCTCCAACGAGGTA at -159 (score 4.7). Genes: narQ (Shal_0885): Nitrate/nitrite sensor protein NarQ (EC 2.7.3.-); narP (Shal_0884): Nitrate/nitrite response regulator protein NarP, LuxR family.
- omp35. Site: TACTCCTTTAGGGATA at -260 (score 4.8). Genes: omp35 (Shal_0676): Outer membrane porin, predicted.
